EC 3.1.1.8: cholinesterase (BRENDA) (part 23 of 26)
Reaction: an acylcholine + H2O = choline + a carboxylate

pH optimum (continued):
- 8 (assay at); Homo sapiens, Biomphalaria glabrata, Lumbriculus variegatus, Equus caballus, Oreochromis niloticus, Sus scrofa, Diopatra neapolitana, Rattus norvegicus, Canis lupus familiaris [Walsh 2007, Groner 2007, Kristoff 2006, Zdrazilova 2006, Yuecel 2008, Rizzo 2009, Belluti 2008, Ahmad 2008, Saxena 2008, Kristoff 2010, Jung 2009, Jung 2010, Menichini 2009, Orhan 2009, Suganthy 2010, Saxena 2018, Ali 2018, Wieckowska 2015, Liu 2017, Mohammed 2017, Mennillo 2017, Begum 2018, Kosak 2018, Xiao 2017, Ali 2017]
- 8 (immobilized enzyme); Equus caballus [Kovacs 1982]
- 8.2-8.7 (bound enzyme, no definite optimum, butyrylcholine); Equus caballus [Alsen 1975]
- 8.5-8.7 (acetylcholine); Vigna radiata var. radiata [Riov 1973]

pH range:
- 5 (enzyme retains activity at pH 5 and below under conditions of excess substrate activation); Homo sapiens [Masson 2003]
- 5-7.5 (a decrease in pH from 7.5 to 5.0 is accompanied by a 20fold drop in the rate of enzymatic hydrolysis of acetylcholine and a 5fold decrease in the case of phenylacetate. In the case of indophenyl acetate and 2,6-dichlorophenolindophenyl acetate, only a 2.5fold decrease is detected); Equus caballus [Rozengart 2010]
- 5-8 (the enzyme shows very low (but non-zero) activity at pH 5.0, with a gradual rise in activity to pH 8.0); Oryza sativa [Corbin 2018]
- 5.5-8.5 (kcat with both cocaine stereoisomers is pH dependent in A328W/Y332A mutant, whereas that of wild-type enzyme is pH dependent only with the unnatural isomer, kcat increases with increasing pH); Homo sapiens [Sun 2002]
- 5.5-8.5 (no pH dependence of kcat for (-)-cocaine, kcat for (+)-cocaine increases up to pH 7 and decreases above pH 7, Km of both stereoisomers decreases up to pH 8); Homo sapiens [Sun 2001]
- 5.5-8.5 (soluble and immobilized enzyme); Equus caballus [Kovacs 1982]
- 6-10 (pH 6.0 and pH 10.0 25% of maximal activity); Vigna radiata var. radiata [Riov 1973]
- 6-8.5 (increasing activity with increasing pH); Homo sapiens [Masson 2004a]
- 6.5-8.5 (80% of maximal activity within this range); Pseudopleuronectes yokohamae [Jung 2007]

Temperature optimum:
- assay at room temperature; Equus caballus, Oreochromis niloticus [Jung 2009, Suganthy 2010]
- 20 °C (assay at); Lumbricus terrestris, Lumbricus castaneus, Aporrectodea nocturna, Aporrectodea caliginosa, Aporrectodea rosea [Rault 2007]
- 22 °C (assay at); Homo sapiens, Biomphalaria glabrata, Lumbriculus variegatus, Sus scrofa, Equus caballus [Walsh 2007, Kristoff 2006, Saxena 2018, Ali 2018]
- 22 °C (assay at room temperature); Mus musculus, Parophrys vetulus, Pleuronichthys verticalis, Dugesia japonica, Equus caballus [Ko 2007, Rodriguez-Fuentes 2008, Hagstrom 2017, Ali 2017]
- 23 °C (assay at); Homo sapiens [Darvesh 2008]
- 24 °C (assay at); Homo sapiens [Shenouda 2009]
- 25 °C (assay at); Homo sapiens, Eisenia andrei, Equus caballus, Pecten jacobaeus, Mus musculus, Palaemon serratus, Oryza sativa, Bos taurus, Sparus aurata, Todarodes pacificus, Berryteuthis magister, Rattus norvegicus [Masson 2007, Caselli 2006a, Caselli 2006b, Chiou 2007, Kamal 2007, Stefano 2008, Zdrazilova 2006, Chiou 2008, Bosak 2008, Yuecel 2008, Grigoryan 2008b, Ahmad 2008, Ahmed 2008, Mikami 2008, Saxena 2008, Katalinic 2010, Elsinghorst 2009, Frasco 2008, Alkanaimsh 2019, Wieckowska 2015, Mohammed 2017, Nakayama 2017, Corbin 2018, Dafferner 2017, Begum 2018]
- 25 °C (assay at); further papers [Albendin 2017, Lockridge 2018, Rozengart 2017, Zorbaz 2018, Kosak 2018]
- 25 °C (assay at, radiometric method); Homo sapiens [Pope 2015]
- 25-37 °C (the activity at 25°C is slightly higher compared to 37°C); Diopatra neapolitana [Mennillo 2017]
- 30 °C (assay at); Homo sapiens, Bos taurus [Yang 2017, Ferre 2018]
- 34 °C (immobilized enzyme); Equus caballus [Kovacs 1982]
- 36-37 °C (soluble enzyme); Equus caballus [Kovacs 1982]
- 37 °C; Rattus norvegicus [Yildiz 2004]
- 37 °C (assay at); Homo sapiens, Mus musculus, Rattus norvegicus, Sus scrofa, Equus caballus, Canis lupus familiaris [Boopathy 2007, Groner 2007, Bartling 2007, Decker 2008, Rizzo 2009, Belluti 2008, Jia 2008, Carolan 2008, Worek 2008, Gholivand 2008, Debord 2009, Menichini 2009, Liu 2017, Kim 2018, Altaf 2018, Terali 2018, Xiao 2017]
- 37 °C (assay at, 5,5'-dithio-bis-(2-nitrobenzoic acid) colorimetric method); Homo sapiens [Pope 2015]
- 37-42 °C; Homo sapiens [Mehrani 2004]
- 45 °C (bound enzyme); Equus caballus [Alsen 1975]

Temperature range:
- 25-37 °C (activity at 25°C at low substrate concentrations is higher than at 37°C); Equus caballus [Golicnik 2002]

pH stability:
- 4.5 (5 min, 75°C, 90% loss of activity); Pseudomonas aeruginosa [Nagasawa 1976]
- 5.5-7 (5 min, 75°C, stable between); Pseudomonas aeruginosa [Nagasawa 1976]
- 6-9 (25°C, excellent stability); Gallus gallus [Saeed 1980]
- 8.5 (5 min, 75°C, 60% loss of activity); Pseudomonas aeruginosa [Nagasawa 1976]

Thermal stability:
- D2O stabilizes enzyme towards inactivation but does not alter the kinetic inactivation process; Homo sapiens [Masson 1988]
- alloenzymes differ in stability. Atypical enzyme is more stable than the usual phenotype; Homo sapiens [Masson 1988]
- pressure and heat lead to inactivation of the enzyme by irreversible formation of an active intermediate state and a denatured state; Homo sapiens [Weingand-Ziade 2001]
- 10-60 °C (purified recombinant enzyme, pH 7.4, 30 min, completely stable at up to 20°C, loss of about 20% activity at 40°C and of 75% at 50°C, inactivation at 60°C); Oryza sativa [Corbin 2018]
- 30 °C (30% loss of activity after 24 h in Tris buffer pH 8); Homo sapiens [Darvesh 2001]
- 40 °C (incubation for 24 h inactivates the enzyme, 25% loss of activity after 24 h, enzyme can not be reactivated at 4°C); Homo sapiens [Cengiz 2002]
- 45 °C (incubation for 24 h converts the enzyme to a stabilized form, enzyme can be reactivated by incubation at 4°C); Homo sapiens [Cengiz 2002]
- 45 °C (stable below in water and in D2O); Homo sapiens [Masson 1988]
- 50 °C (10 min, 10% loss of activity); Equus caballus [Alsen 1975]
- 50 °C (60 min, 40% loss of activity, immobilized enzyme); Equus caballus [Kovacs 1982]
- 55 °C (25% remaining activity after 25 min, heat inactivation is retarded in the presence of 2 mM fluoride); Homo sapiens [Ashani 2004]
- 60 °C (10 min, 70% loss of activity); Equus caballus [Alsen 1975]
- 60 °C (60 min, complete loss of activity, immobilized enzyme); Equus caballus [Kovacs 1982]
- 60-120 °C (thermal inactivation rate of BChE at different temperatures, bi-exponential decay equation, inactivation kinetics, overview); Homo sapiens [Bromberg 2008]
- 62 °C (30 min, complete loss of activity, immobilized enzyme); Equus caballus [Kovacs 1982]
- 67 °C (1 min, complete loss of activity in water and deuterium oxide); Homo sapiens [Masson 1988]
- 70 °C (0.1 M phosphate buffer, pH 5.5, 4% loss of activity); Pseudomonas aeruginosa [Nagasawa 1976]
- 70 °C (10 min, pH 7.2, complete loss of activity); Gallus gallus [Saeed 1980]
- 80 °C (above 80°C, 10 min, 0.1 M phosphate buffer, pH 5.5, complete inactivation); Pseudomonas aeruginosa [Nagasawa 1976]

Stability:
- (NH4)2SO4 stabilizes; Equus caballus [Main 1974]
- half-life of wild-type enzyme in culture: 1.41h, half-life of A539T mutant enzyme in culture: 1.55h, half-life of E497V/A539T mutant enzyme in culture: 1.49h; Homo sapiens [Altamirano 2000]
- pressure and heat lead to inactivation of the enzyme by irreversible formation of an active intermediate state and a denatured state; Homo sapiens [Weingand-Ziade 2001]
- stabilized by glycerol, polythylene glycol, or ammonium sulfate, all best at 20% w/v; Homo sapiens [Mehrani 2004]

Storage:
- -16°C, enzyme retains full activity as lyophilized powder after 6 months; Gallus gallus [Saeed 1980]
- -20°C, 0.1 M potassium phosphate buffer, pH 7.4, 1 month, no loss of activity; Pseudomonas aeruginosa [Nagasawa 1976]
- -20°C, lyophilized enzyme, stable for at least 2 years; Homo sapiens [Saxena 2005]
- 25°C, lyophilized enzyme, stable for at least 2 years; Homo sapiens [Saxena 2005]
- 30°C, 20% w/v ammonium sulfate, 12 weeks, 62% loss of activity; Homo sapiens [Mehrani 2004]
- 30°C, 20% w/v glycerol, 12 weeks, 38% loss of activity; Homo sapiens [Mehrani 2004]
- 30°C, 20% w/v polyethylene glycol 6000, 12 weeks, 20% loss of activity; Homo sapiens [Mehrani 2004]
- 37°C, lyophilized enzyme, stable for at least 2 years; Homo sapiens [Saxena 2005]
- 45°C, lyophilized enzyme, stable for at least 2 years; Homo sapiens [Saxena 2005]
- 4°C, 140 days, stock solution, 75% loss of initial activity; Equus caballus [Alsen 1975]
- 4°C, 20% w/v ammonium sulfate, 12 weeks, no loss of activity; Homo sapiens [Mehrani 2004]
- 4°C, 20% w/v glycerol, 12 weeks, no loss of activity; Homo sapiens [Mehrani 2004]
- 4°C, 20% w/v polyethylene glycol 6000, 12 weeks, no loss of activity; Homo sapiens [Mehrani 2004]
- 4°C, lyophilized enzyme, stable for at least 2 years; Homo sapiens [Saxena 2005]
- 4°C, purified enzyme, 2 months, loss of about 15% of activity; Homo sapiens [Saxena 2008]
- 4°C, several weeks, no loss of activity, enzyme preparation obtained by direct extraction with (NH4)2SO4; Vigna radiata var. radiata [Riov 1973]
- the purified recombinant enzyme is stable during storage at 4°C in 20 mM potassium phosphate, 1 mM EDTA, pH 7.0, containing 0.02% NaN3; Homo sapiens [Pope 2015]
- unstable variant BChE115D loses activity upon freezing and thawing; Homo sapiens [Primo-Parmo 1997]

Crystal structure:
- in complex with echothiophate before and after suicide aging reaction and with diisopropyl-fluorophosphate after aging; Homo sapiens [Nachon 2005]
- in complex with tacrine, hanging drop vapor diffusion method, using 0.1 M MES (pH 6.5) and 2.1 M ammonium sulfate; Homo sapiens [Nachon 2013]
- monomeric enzyme, lacking four out of nine N-glycosylation sites and the C-terminal oligomerization domain, hanging drop vapor diffusion method; Homo sapiens [Nachon 2002]
- mutant enzyme G117H without additives and bound to MgF3-, sulfate, echothiophate, or VX, hanging drop vapor diffusion method; Homo sapiens [Nachon 2011]
- purified enzyme human BChE in complex with the reversible ligands, decamethonium, thioflavin T, propidium, huprine, and ethopropazine, crystals of the BChES2-propidium complex were grown by cocrystallization in the presence of 1 mM ligand. The structure of the complex is solved at 3.0 A resolution, the structure of enzyme-decamethonium is solved at 2.3 A resolution, crystals of the BChECHO-ethopropazine complex are grown by cocrystallization in the presence of 1 mM ligand, the structure is solved at 2.35 A resolution; Homo sapiens [Meirer 2016]
- purified enzyme in complex with inhibitor (+/-)-N-((1-(2,3-dihydro-1H-inden-2-yl)piperidin-3-yl)methyl)-N-(2-(dimethylamino)ethyl)-2-naphthamide, hanging drop vapour diffusion method, preincubation of 0.5 mM (+/-)-N-((1-(2,3-dihydro-1H-inden-2-yl)piperidin-3-yl)methyl)-N-(2-(dimethylamino)ethyl)-2-naphthamide dichloride in 1% dimethylsulfoxide aqueous solution with the enzyme solution (0.090 mM) for 3 h, X-ray diffraction structure determination and analysis at 2.1 A resolution, modeling; Homo sapiens [Kosak 2018]
- purified recombinant enzyme, 8 mg/ml protein in 50 mM Tris-HCl and 10 mM MES, pH 8.0, sitting drop vapour diffusion method, 20°C, 0.005 ml protein solution are mixed with 0.001 ml of reservoir solution containing at least 1.6 M ammonium sulfate and other additives, e.g. 0.2 M diammonium phosphate, 0.2 M ammonium iodide, and 0.5 M lithium chloride, two different crystal forms are obtained, X-ray diffraction structure determination and analysis at 2.8-4.6 A resolution, molecular replacement; Homo sapiens [Ngamelue 2007]

References:
[Riov 1973] Riov, J.; Jaffe, M.J. Cholinesterases from plant tissues (1973), Plant Physiol., 51, 520-528.
[Main 1974] Main, A.R.; Soucie, W.G.; Buxton, I.L.; Arinc, E. The purification of cholinesterase from horse serum (1974), Biochem. J., 143, 733-744.
[Alsen 1975] Alsen, C.; Bertram, U.; Gersteuer, T.; Ohnesorge, F.K. Studies on acetylcholinesterase and cholinesterase covalently bound to polymaleinic anhydride (1975), Biochim. Biophys. Acta, 377, 297-302.
[Nagasawa 1976] Nagasawa, T.; Sugisaki, H.; Tani, Y.; Ogata, K. Purification and characterization of butyrylcholine-hydrolyzing enzyme from Pseudomonas polycolor (1976), Biochim. Biophys. Acta, 429, 817-827.
[Saeed 1980] Saeed, A.; De Boeck, St.; Debruyne, I.; Wouters, J.; Stockx, J. Hen's egg yolk cholinesterase (1980), Biochim. Biophys. Acta, 614, 389-399.
[Kovacs 1982] Kovacs, K.; Szajani, B.; Boross, L. Preparation and properties of a novel immobilized cholinesterase (1982), J. Appl. Biochem., 4, 11-18.
[Masson 1988] Masson, P.; Laurentie, M. Stability of butyrylcholinesterase: thermal inactivation in water and deuterium oxide (1988), Biochim. Biophys. Acta, 957, 111-121.
[Primo-Parmo 1997] Primo-Parmo, S.L.; Lightstone, H.; La Du, B.N. Characterization of an unstable variant (BChE115D) of human butyrylcholinesterase (1997), Pharmacogenetics, 7, 27-34.
[Golicnik 2002] Golicnik, M.; Sinko, G.; Simeon-Rudolf, V.; Grubic, Z.; Stojan, J. Kinetic Model of ethopropazine Interaction with horse serum butyrylcholinesterase and its docking into the active site (2002), Arch. Biochem. Biophys., 398, 23-31.
[Weingand-Ziade 2001] Weingand-Ziade, A.; Ribes, F.; Renault, F.; Masson, P. Pressure- and heat-induced inactivation of butyrylcholinesterase: evidence for multiple intermediates and the remnant inactivation process (2001), Biochem. J., 356, 487-493.
[Darvesh 2001] Darvesh, S.; Kumar, R.; Roberts, S.; Walsh, R.; Martin, E. Butyrylcholinesterase-mediated enhancement of the enzymatic activity of trypsin (2001), Cell. Mol. Neurobiol., 21, 285-296.
[Nachon 2002] Nachon, F.; Nicolet, Y.; Viguie, N.; Masson, P.; Fontecilla-Camps, J.C.; Lockridge, O. Engineering of a monomeric and low-glycosylated form of human butyrylcholinesterase: expression, purification, characterization and crystallization (2002), Eur. J. Biochem., 269, 630-637.
[Masson 2003] Masson, P.; Nachon, F.; Bartels, C.F.; Froment, M.T.; Ribes, F.; Matthews, C.; Lockridge, O. High activity of human butyrylcholinesterase at low pH in the presence of excess butyrylthiocholine (2003), Eur. J. Biochem., 270, 315-324.
[Masson 2004a] Masson, P.; Goldstein, B.N.; Debouzy, J.C.; Froment, M.T.; Lockridge, O.; Schopfer, L.M. Damped oscillatory hysteretic behaviour of butyrylcholinesterase with benzoylcholine as substrate (2004), Eur. J. Biochem., 271, 220-234.
[Sun 2001] Sun, H.; El Yazal, J.; Lockridge, O.; Schopfer, L.M.; Brimijoin, S.; Pang, Y.P. Predicted Michaelis-Menten complexes of cocaine-butyrylcholinesterase. Engineering effective butyrylcholinesterase mutants for cocaine detoxication (2001), J. Biol. Chem., 276, 9330-9336.
[Altamirano 2000] Altamirano, C.V.; Bartels, C.F.; Lockridge, O. The butyrylcholinesterase K-variant shows similar cellular protein turnover and quaternary interaction to the wild-type enzyme (2000), J. Neurochem., 74, 869-877.
[Cengiz 2002] Cengiz, D.; Cokugras, A.N.; Tezcan, E.F. A new perspective on thermal inactivation kinetics of human serum butyrylcholinesterase (2002), J. Protein Chem., 21, 145-149.
[Sun 2002] Sun, H.; Pang, Y.P.; Lockridge, O.; Brimijoin, S. Re-engineering butyrylcholinesterase as a cocaine hydrolase (2002), Mol. Pharmacol., 62, 220-224.
[Yildiz 2004] Yildiz, O.; Bodur, E.; Cokugras, A.N.; Ozer, N. Partial purification and characterization of soluble isoform of butyrylcholinesterase from rat intestine (2004), Protein J., 23, 143-151.
[Ashani 2004] Ashani, Y.; Segev, O.; Balan, A. The effect of fluoride on the scavenging of organophosphates by human butyrylcholinesterase in buffer solutions and human plasma (2004), Toxicol. Appl. Pharmacol., 194, 90-99.
[Nachon 2005] Nachon, F.; Asojo, O.A.; Borgstahl, G.E.; Masson, P.; Lockridge, O. Role of water in aging of human butyrylcholinesterase inhibited by echothiophate: the crystal structure suggests two alternative mechanisms of aging (2005), Biochemistry, 44, 1154-1162.
[Saxena 2005] Saxena, A.; Sun, W.; Luo, C.; Doctor, B.P. Human serum butyrylcholinesterase: In vitro and in vivo stability, pharmacokinetics, and safety in mice (2005), Chem. Biol. Interact., 157-158, 199-203.
[Mehrani 2004] Mehrani, H. Simplified procedures for purification and stabilization of human plasma butyrylcholinesterase (2004), Proc. Biochem., 39, 877-882.
[Ngamelue 2007] Ngamelue, M.N.; Homma, K.; Lockridge, O.; Asojo, O.A. Crystallization and X-ray structure of full-length recombinant human butyrylcholinesterase (2007), Acta Crystallogr. Sect. F, 63, 723-727.
[Walsh 2007] Walsh, R.; Martin, E.; Darvesh, S. A versatile equation to describe reversible enzyme inhibition and activation kinetics: modeling beta-galactosidase and butyrylcholinesterase (2007), Biochim. Biophys. Acta, 1770, 733-746.
[Masson 2007] Masson, P.; Froment, M.; Gillon, E.; Nachon, F.; Darvesh, S.; Schopfer, L.M. Kinetic analysis of butyrylcholinesterase-catalyzed hydrolysis of acetanilides (2007), Biochim. Biophys. Acta, 1774, 1139-1147.
[Boopathy 2007] Boopathy, R.; Rajesh, R.V.; Darvesh, S.; Layer, P.G. Human serum cholinesterase from liver pathological samples exhibit highly elevated aryl acylamidase activity (2007), Clin. Chim. Acta, 380, 151-156.
[Rault 2007] Rault, M.; Mazzia, C.; Capowiez, Y. Tissue distribution and characterization of cholinesterase activity in six earthworm species (2007), Comp. Biochem. Physiol. B, 147B, 340-346.
[Caselli 2006a] Caselli, F.; Gastaldi, L.; Gambi, N.; Fabbri, E. In vitro characterization of cholinesterases in the earthworm Eisenia andrei (2006), Comp. Biochem. Physiol. C, 143, 416-421.
[Caselli 2006b] Caselli, F.; Gastaldi, L.; Gambi, N.; Fabbri, E. In vitro characterization of cholinesterases in the earthworm Eisenia andrei (2006), Comp. Biochem. Physiol. C, 143C, 416-421.
[Chiou 2007] Chiou, S.Y.; Wu, Y.G.; Lin, Y.F.; Lin, L.Y.; Lin, G. Substrate activation of butyrylcholinesterase and substrate inhibition of acetylcholinesterase by 3,3-dimethylbutyl-N-n-butylcarbamate and 2-trimethylsilyl-ethyl-N-n-butylcarbamate (2007), J. Biochem. Mol. Toxicol., 21, 24-31.
[Ko 2007] Ko, S.O.; Kim, T.H.; Lee, H.K.; Lee, J.C.; Cho, E.S. Temporospatial localization of acetylcholinesterase activity in the dental epithelium during mouse tooth development (2007), Life Sci., 81, 1235-1240.
[Jung 2007] Jung, J.H.; Addison, R.F.; Shim, W.J. Characterization of cholinesterases in marbled sole, Limanda yokohamae, and their inhibition in vitro by the fungicide iprobenfos (2007), Mar. Environ. Res., 63, 471-478.
[Groner 2007] Groner, E.; Ashani, Y.; Schorer-Apelbaum, D.; Sterling, J.; Herzig, Y.; Weinstock, M. The kinetics of inhibition of human acetylcholinesterase and butyrylcholinesterase by two series of novel carbamates (2007), Mol. Pharmacol., 71, 1610-1617.
[Kamal 2007] Kamal, M.A.; Klein, P.; Luo, W.; Li, Y.; Holloway, H.W.; Tweedie, D.; Greig, N.H. Kinetics of human serum butyrylcholinesterase inhibition by a novel experimental alzheimer therapeutic, dihydrobenzodioxepine cymserine (2007), Neurochem. Res., 33, 745-753.
[Stefano 2008] Stefano, B.; Ilaria, C.; Silvano, F. Cholinesterase activities in the scallop Pecten jacobaeus: characterization and effects of exposure to aquatic contaminants (2008), Sci. Total Environ., 392, 99-109.
[Kristoff 2006] Kristoff, G.; Guerrero, N.V.; de DAngelo, A.M.; Cochon, A.C. Inhibition of cholinesterase activity by azinphos-methyl in two freshwater invertebrates: Biomphalaria glabrata and Lumbriculus variegatus (2006), Toxicology, 222, 185-194.
[Bartling 2007] Bartling, A.; Worek, F.; Szinicz, L.; Thiermann, H. Enzyme-kinetic investigation of different sarin analogues reacting with human acetylcholinesterase and butyrylcholinesterase (2007), Toxicology, 233, 166-172.
[Zdrazilova 2006] Zdrazilova, P.; Stepankova, S.; Komersova, A.; Vranova, M.; Komers, K.; Cegan, A. Kinetics of 13 new cholinesterase inhibitors (2006), Z. Naturforsch. C, 61, 611-617.
[Chiou 2008] Chiou, S.Y.; Wu, Y.G.; Lin, G. Activation mechanisms of butyrylcholinesterase by 2,4,6-trinitrotoluene, 3,3-dimethylbutyl-N-n-butylcarbamate, and 2-trimethylsilyl-ethyl-N-n-butylcarbamate (2008), Appl. Biochem. Biotechnol., 150, 337-344.
[Bosak 2008] Bosak, A.; Gazic, I.; Vinkovic, V.; Kovarik, Z. Amino acid residues involved in stereoselective inhibition of cholinesterases with bambuterol (2008), Arch. Biochem. Biophys., 471, 72-76.
[Yuecel 2008] Yuecel, Y.Y.; Tacal, O.; Ozer, I. Comparative effects of cationic triarylmethane, phenoxazine and phenothiazine dyes on horse serum butyrylcholinesterase (2008), Arch. Biochem. Biophys., 478, 201-205.
[Bromberg 2008] Bromberg, A.; Marx, S.; Frishman, G. Kinetic study of the thermal inactivation of cholinesterase enzymes immobilized in solid matrices (2008), Biochim. Biophys. Acta, 1784, 961-966.
[Decker 2008] Decker, M.; Kraus, B.; Heilmann, J. Design, synthesis and pharmacological evaluation of hybrid molecules out of quinazolinimines and lipoic acid lead to highly potent and selective butyrylcholinesterase inhibitors with antioxidant properties (2008), Bioorg. Med. Chem., 16, 4252-4261.
[Grigoryan 2008b] Grigoryan, H.A.; Hambardzumyan, A.A.; Mkrtchyan, M.V.; Topuzyan, V.O.; Halebyan, G.P.; Asatryan, R.S. alpha,beta -Dehydrophenylalanine choline esters, a new class of reversible inhibitors of human acetylcholinesterase and butyrylcholinesterase (2008), Chem. -Biol. Interact., 171, 108-116.
[Rizzo 2009] Rizzo, S.; Cavalli, A.; Ceccarini, L.; Bartolini, M.; Belluti, F.; Bisi, A.; Andrisano, V.; Recanatini, M.; Rampa, A. Structure-activity relationships and binding mode in the human acetylcholinesterase active site of pseudo-irreversible inhibitors related to xanthostigmine (2009), ChemMedChem, 4, 670-679.
[Rodriguez-Fuentes 2008] Rodriguez-Fuentes, G.; Armstrong, J.; Schlenk, D. Characterization of muscle cholinesterases from two demersal flatfish collected near a municipal wastewater outfall in Southern California (2008), Ecotoxicol. Environ. Saf., 69, 466-471.
[Belluti 2008] Belluti, F.; Piazzi, L.; Bisi, A.; Gobbi, S.; Bartolini, M.; Cavalli, A.; Valenti, P.; Rampa, A. Design, synthesis, and evaluation of benzophenone derivatives as novel acetylcholinesterase inhibitors (2008), Eur. J. Med. Chem., 44, 1341-1348.
[Jia 2008] Jia, P.; Sheng, R.; Zhang, J.; Fang, L.; He, Q.; Yang, B.; Hu, Y. Design, synthesis and evaluation of galanthamine derivatives as acetylcholinesterase inhibitors (2008), Eur. J. Med. Chem., 44, 772-784.
[Ahmad 2008] Ahmad, I.; Fatima, I. Butyrylcholinesterase, lipoxygenase inhibiting and antifungal alkaloids from Isatis tinctoria (2008), J. Enzyme Inhib. Med. Chem., 23, 313-316.
[Ahmed 2008] Ahmed, M.; Batista, J.; Rocha, T.; Mazzanti, C.M.; Hassan, W.; Morsch, V.M.; Loro, V.L.; Thome, G.; Schetinger, M.R. Comparative study of the inhibitory effect of antidepressants on cholinesterase activity in Bungarus sindanus (krait) venom, human serum and rat striatum (2008), J. Enzyme Inhib. Med. Chem., 23, 912-917.
[Darvesh 2008] Darvesh, S.; Darvesh, K.V.; McDonald, R.S.; Mataija, D.; Walsh, R.; Mothana, S.; Lockridge, O.; Martin, E. Carbamates with differential mechanism of inhibition toward acetylcholinesterase and butyrylcholinesterase (2008), J. Med. Chem., 51, 4200-4212.
[Carolan 2008] Carolan, C.G.; Dillon, G.P.; Gaynor, J.M.; Reidy, S.; Ryder, S.A.; Khan, D.; Marquez, J.F.; Gilmer, J.F. Isosorbide-2-carbamate esters: potent and selective butyrylcholinesterase inhibitors (2008), J. Med. Chem., 51, 6400-6409.
[Mikami 2008] Mikami, L.R.; Wieseler, S.; Souza, R.L.; Schopfer, L.M.; Nachon, F.; Lockridge, O.; Chautard-Freire-Maia, E.A. Five new naturally occurring mutations of the BCHE gene and frequencies of 12 butyrylcholinesterase alleles in a Brazilian population (2008), Pharmacogenet. Genomics, 18, 213-218.
[Saxena 2008] Saxena, A.; Luo, C.; Doctor, B.P. Developing procedures for the large-scale purification of human serum butyrylcholinesterase (2008), Protein Expr. Purif., 61, 191-196.
[Worek 2008] Worek, F.; Aurbek, N.; Wetherell, J.; Pearce, P.; Mann, T.; Thiermann, H. Inhibition, reactivation and aging kinetics of highly toxic organophosphorus compounds: Pig versus minipig acetylcholinesterase (2008), Toxicology, 244, 35-41.
[Gholivand 2008] Gholivand, K.; Alizadehgan, A.M.; Mojahed, F.; Dehghan, G.; Mohammadirad, A.; Abdollahi, M. Some new carbacylamidophosphates as inhibitors of acetylcholinesterase and butyrylcholinesterase (2008), Z. Naturforsch. C, 63, 241-250.
[Debord 2009] Debord, J.; Harel, M.; Verneuil, B.; Bollinger, J.; Dantoine, T. Microcalorimetric study of the inhibition of butyrylcholinesterase by paraoxon (2009), Anal. Biochem., 389, 97-101.
[Kristoff 2010] Kristoff, G.; Guerrero, N.; Cochon, A. Inhibition of cholinesterases and carboxylesterases of two invertebrate species, Biomphalaria glabrata and Lumbriculus variegatus, by the carbamate pesticide carbaryl (2010), Aquat. Toxicol., 96, 115-123.
[Jung 2009] Jung, H.A.; Lee, E.J.; Kim, J.S.; Kang, S.S.; Lee, J.H.; Min, B.S.; Choi, J.S. Cholinesterase and BACE1 inhibitory diterpenoids from Aralia cordata (2009), Arch. Pharm. Res., 32, 1399-1408.
[Jung 2010] Jung, H.A.; Jung, Y.J.; Hyun, S.K.; Min, B.S.; Kim, D.W.; Jung, J.H.; Choi, J.S. Selective cholinesterase inhibitory activities of a new monoterpene diglycoside and other constituents from Nelumbo nucifera stamens (2010), Biol. Pharm. Bull., 33, 267-272.
[Katalinic 2010] Katalinic, M.; Rusak, G.; Domacinovic Barovic, J.; Sinko, G.; Jelic, D.; Antolovic, R.; Kovarik, Z. Structural aspects of flavonoids as inhibitors of human butyrylcholinesterase (2010), Eur. J. Med. Chem., 45, 186-192.
[Menichini 2009] Menichini, F.; Tundis, R.; Loizzo, M.; Bonesi, M.; Marrelli, M.; Statti, G.; Menichini, F.; Conforti, F. Acetylcholinesterase and butyrylcholinesterase inhibition of ethanolic extract and monoterpenes from Pimpinella anisoides V Brig. (Apiaceae) (2009), Fitoterapia, 80, 297-300.
[Orhan 2009] Orhan, I.; Senol, F.; Kartal, M.; Dvorska, M.; Zemlicka, M.; Smejkal, K.; Mokry, P. Cholinesterase inhibitory effects of the extracts and compounds of Maclura pomifera (Rafin.) Schneider (2009), Food Chem. Toxicol., 47, 1747-1751.
[Suganthy 2010] Suganthy, N.; Karutha Pandian, S.; Pandima Devi, K. Neuroprotective effect of seaweeds inhabiting South Indian coastal area (Hare Island, Gulf of Mannar Marine Biosphere Reserve): Cholinesterase inhibitory effect of Hypnea valentiae and Ulva reticulata (2010), Neurosci. Lett., 468, 216-219.
[Elsinghorst 2009] Elsinghorst, P.W.; Haertig, W.; Goldhammer, S.; Grosche, J.; Guetschow, M. A gorge-spanning, high-affinity cholinesterase inhibitor to explore beta-amyloid plaques (2009), Org. Biomol. Chem., 7, 3940-3946.
[Frasco 2008] Frasco, M.; Fournier, D.; Carvalho, F.; Guilhermino, L. Does mercury interact with the inhibitory effect of dichlorvos on Palaemon serratus (Crustacea: Decapoda) cholinesterase? (2008), Sci. Total Environ., 404, 88-93.
[Shenouda 2009] Shenouda, J.; Green, P.; Sultatos, L. An evaluation of the inhibition of human butyrylcholinesterase and acetylcholinesterase by the organophosphate chlorpyrifos oxon (2009), Toxicol. Appl. Pharmacol., 241, 135-142.
[Nachon 2011] Nachon, F.; Carletti, E.; Wandhammer, M.; Nicolet, Y.; Schopfer, L.; Masson, P.; Lockridge, O. X-ray crystallographic snapshots of reaction intermediates in the G117H mutant of human butyrylcholinesterase, a nerve agent target engineered into a catalytic bioscavenger (2011), Biochem. J., 434, 73-82.
[Rozengart 2010] Rozengart, E.; Basova, N. Activatory effect of substrates on the cholinesterase catalysis (2010), Dokl. Biochem. Biophys., 430, 7-10.
[Nachon 2013] Nachon, F.; Carletti, E.; Ronco, C.; Trovaslet, M.; Nicolet, Y.; Jean, L.; Renard, P.Y. Crystal structures of human cholinesterases in complex with huprine W and tacrine: elements of specificity for anti-Alzheimers drugs targeting acetyl- and butyryl-cholinesterase (2013), Biochem. J., 453, 393-399.
[Meirer 2016] Meirer, K.; Glatzel, D.; Kretschmer, S.; Wittmann, S.K.; Hartmann, M.; Bloecher, R.; Angioni, C.; Geisslinger, G.; Steinhilber, D.; Hofmann, B.; Fuerst, R.; Proschak, E. Design, synthesis and cellular characterization of a dual inhibitor of 5-lipoxygenase and soluble epoxide hydrolase (2016), Molecules, 22, 45.
[Saxena 2018] Saxena, A.; Belinskaya, T.; Schopfer, L.M.; Lockridge, O. Characterization of butyrylcholinesterase from porcine milk (2018), Arch. Biochem. Biophys., 652, 38-49 .
[Ali 2018] Ali, M.Y.; Seong, S.H.; Jung, H.A.; Jannat, S.; Choi, J.S. Kinetics and molecular docking of dihydroxanthyletin-type coumarins from Angelica decursiva that inhibit cholinesterase and BACE1 (2018), Arch. Pharm. Res., 41, 753-764 .
[Hagstrom 2017] Hagstrom, D.; Hirokawa, H.; Zhang, L.; Radic, Z.; Taylor, P.; Collins, E.S. Planarian cholinesterase in vitro characterization of an evolutionarily ancient enzyme to study organophosphorus pesticide toxicity and reactivation (2017), Arch. Toxicol., 91, 2837-2847 .
[Alkanaimsh 2019] Alkanaimsh, S.; Corbin, J.; Kailemia, M.; Karuppanan, K.; Rodriguez, R.; Lebrilla, C.; McDonald, K.; Nandi, S. Purification and site-specific N-glycosylation analysis of human recombinant butyrylcholinesterase from Nicotiana benthamiana (2019), Biochem. Eng. J., 142, 58-67 .
[Pope 2015] Pope, C.; Uchea, C.; Flynn, N.; Poindexter, K.; Geng, L.; Brimijoin, W.S.; Hartson, S.; Ranjan, A.; Ramsey, J.D.; Liu, J. In vitro characterization of cationic copolymer-complexed recombinant human butyrylcholinesterase (2015), Biochem. Pharmacol., 98, 531-539 .
[Wieckowska 2015] Wieckowska, A.; Wieckowski, K.; Bajda, M.; Brus, B.; Salat, K.; Czerwinska, P.; Gobec, S.; Filipek, B.; Malawska, B. Synthesis of new N-benzylpiperidine derivatives as cholinesterase inhibitors with beta-amyloid anti-aggregation properties and beneficial effects on memory in vivo (2015), Bioorg. Med. Chem., 23, 2445-2457 .
[Liu 2017] Liu, Z.; Fang, L.; Zhang, H.; Gou, S.; Chen, L. Design, synthesis and biological evaluation of multifunctional tacrine-curcumin hybrids as new cholinesterase inhibitors with metal ions-chelating and neuroprotective property (2017), Bioorg. Med. Chem., 25, 2387-2398 .
[Mohammed 2017] Mohammed, A.; Sneathen, J.; Frojen, S.G.; Kuo, L.; Dupureur, C.M. Stereospecific cholinesterase inhibition by O,S-diethylphenylphosphonothioate (2017), Bioorg. Med. Chem., 25, 3053-3058 .
[Nakayama 2017] Nakayama, K.; Schwans, J.P.; Sorin, E.J.; Tran, T.; Gonzalez, J.; Arteaga, E.; McCoy, S.; Alvarado, W. Synthesis, biochemical evaluation, and molecular modeling studies of aryl and arylalkyl di-n-butyl phosphates, effective butyrylcholinesterase inhibitors (2017), Bioorg. Med. Chem., 25, 3171-3181 .
[Corbin 2018] Corbin, J.M.; Kailemia, M.J.; Cadieux, C.L.; Alkanaimsh, S.; Karuppanan, K.; Rodriguez, R.L.; Lebrilla, C.B.; Cerasoli, D.M.; McDonald, K.A.; Nandi, S. Purification, characterization, and N-glycosylation of recombinant butyrylcholinesterase from transgenic rice cell suspension cultures (2018), Biotechnol. Bioeng., 115, 1301-1310 .
[Dafferner 2017] Dafferner, A.J.; Lushchekina, S.; Masson, P.; Xiao, G.; Schopfer, L.M.; Lockridge, O. Characterization of butyrylcholinesterase in bovine serum (2017), Chem. Biol. Interact., 266, 17-27 .
[Kim 2018] Kim, K.; Yao, J.; Jin, Z.; Zheng, F.; Zhan, C.G. Kinetic characterization of cholinesterases and a therapeutically valuable cocaine hydrolase for their catalytic activities against heroin and its metabolite 6-monoacetylmorphine (2018), Chem. Biol. Interact., 293, 107-114 .
[Yang 2017] Yang, S.H.; Sun, Q.; Xiong, H.; Liu, S.Y.; Moosavi, B.; Yang, W.C.; Yang, G.F. Discovery of a butyrylcholinesterase-specific probe via a structure-based design strategy (2017), Chem. Commun. (Camb.), 53, 3952-3955 .
[Mennillo 2017] Mennillo, E.; Casu, V.; Tardelli, F.; De Marchi, L.; Freitas, R.; Pretti, C. Suitability of cholinesterase of polychaete Diopatra neapolitana as biomarker of exposure to pesticides In vitro characterization (2017), Comp. Biochem. Physiol. C, 191, 152-159 .
[Begum 2018] Begum, S.; Nizami, S.S.; Mahmood, U.; Masood, S.; Iftikhar, S.; Saied, S. In-vitro evaluation and in-silico studies applied on newly synthesized amide derivatives of N-phthaloylglycine as butyrylcholinesterase (BChE) inhibitors (2018), Comput. Biol. Chem., 74, 212-217 .
[Altaf 2018] Altaf, A.A.; Hamayun, M.; Lal, B.; Tahir, M.N.; Holder, A.A.; Badshah, A.; Crans, D.C. Ferrocene-based anilides synthesis, structural characterization and inhibition of butyrylcholinesterase (2018), Dalton Trans., 47, 11769-11781 .
[Albendin 2017] Albendin, G.; Arellano, J.M.; Manuel-Vez, M.P.; Sarasquete, C.; Arufe, M.I. Characterization and in vitro sensitivity of cholinesterases of gilthead seabream (Sparus aurata) to organophosphate pesticides (2017), Fish Physiol. Biochem., 43, 455-464 .
[Lockridge 2018] Lockridge, O.; David, E.; Schopfer, L.M.; Masson, P.; Brazzolotto, X.; Nachon, F. Purification of recombinant human butyrylcholinesterase on Hupresin? (2018), J. Chromatogr. B, 1102-1103, 109-115 .
[Ferre 2018] Ferre, D.M.; Lentini, V.R.; Romano, R.R.; Luduena, H.R.; Jotallan, P.J.; Gorla, N.B.M. Reference values for acetyl and butyrylcholinesterases in cattle under actual management conditions, hepatic and renal function by application of chlorpyrifos (2018), J. Environ. Sci. Health B, 53, 191-198 .
[Terali 2018] Terali, K.; Dalmizrak, O.; Hoti, Q.; Ozer, N. Evaluation of the inhibitory effect of abamectin on mammalian butyrylcholinesterase enzyme kinetic and molecular docking studies (2018), J. Environ. Sci. Health B, 8, 1-6 .
[Rozengart 2017] Rozengart, E.; Yagodina, O.; Basova, N.; Saakov, V. Substrate-inhibitor specificity of cholinesterase and monoamine oxydase from optic ganglia of the pacific squid Todarodes pacificus and commander squid Berryteuthis magister (2017), J. Evol. Biochem. Physiol., 53, 111-122 .
[Zorbaz 2018] Zorbaz, T.; Malinak, D.; Marakovic, N.; Macek Hrvat, N.; Zandona, A.; Novotny, M.; Skarka, A.; Andrys, R.; Benkova, M.; Soukup, O.; Katalinic, M.; Kuca, K.; Kovarik, Z.; Musilek, K. Pyridinium oximes with ortho-positioned chlorine moiety exhibit improved physicochemical properties and efficient reactivation of human acetylcholinesterase inhibited by several nerve agents (2018), J. Med. Chem., 61, 10753-10766 .
[Kosak 2018] Kosak, U.; Brus, B.; Knez, D.; Zakelj, S.; Trontelj, J.; Pislar, A.; Sink, R.; Jukic, M.; Zivin, M.; Podkowa, A.; Nachon, F.; Brazzolotto, X.; Stojan, J.; Kos, J.; Coquelle, N.; Salat, K.; Colletier, J.P.; Gobec, S. The magic of crystal structure-based inhibitor optimization development of a butyrylcholinesterase inhibitor with picomolar affinity and in vivo activity (2018), J. Med. Chem., 61, 119-139 .
[Xiao 2017] Xiao, Q.; Zhou, H.; Wei, H.; Du, H.; Tan, W.; Zhan, Y.; Pistolozzi, M. A new method to characterize the kinetics of cholinesterases inhibited by carbamates (2017), J. Pharm. Biomed. Anal., 144, 175-182 .
[Ali 2017] Ali, M.Y.; Seong, S.H.; Reddy, M.R.; Seo, S.Y.; Choi, J.S.; Jung, H.A. Kinetics and molecular docking studies of 6-formyl umbelliferone isolated from Angelica decursiva as an inhibitor of cholinesterase and BACE1 (2017), Molecules, 22, 1604-1616 .